Lipoxin A4
Organism: Homo sapiens

Receptors in cell-cell communication lists:
- FPR2 (N-formyl peptide receptor 2): listed by MEBOCOST, MetaLinksDB; metabolite receptor; metabolite activation; metabolite binding; score 991; metabolite inhibition
- GPR32 (Probable G protein-coupled receptor 32): listed by MEBOCOST, MetaLinksDB; metabolite receptor; metabolite activation
- CXCR2 (C-X-C chemokine receptor type 2): listed by MetaLinksDB; metabolite activation
- ESR1 (Estrogen receptor): listed by MEBOCOST; metabolite nuclear receptor; PMID 24587003
- FPR1 (N-formyl peptide receptor 1): listed by MetaLinksDB; metabolite activation; score 915
- FPR3 (N-formyl peptide receptor 3): listed by MetaLinksDB; metabolite activation; score 917